UBXN6 (UBX domain protein 6)
Signalling relations curated in SPIKE. Organism: Homo sapiens.

- Interacts with: HERPUD1 (IP) [PMID 18656546]